Organism: Homo sapiens

Regulation collected from pathway and interaction resources:
Signalling regulators without a cited paper, each inhibits [this gene product]: GRK1, GRK7 [Wang]
RORB (Nuclear receptor ROR-beta) induces transcription of [this gene product] [ExTRI, GOA, NTNU.Curated; PMID 16574740]
Small molecules without a cited paper, each acts on [this gene product]: 82146 [CancerDrugsDB]

Intercellular roles and location: cell surface, extracellular, intracellular, plasma membrane, plasma membrane transmembrane, receptor, transmembrane

Target: OPN1SW
Identifier: P03999
Protein name: Short-wave-sensitive opsin 1